Candidate Homo sapiens genes, from OCR of the figure and alias matching: ATF3, NGF, BDNF, HGF, ROCK1, GSK3B, MAP2, MTOR, APC, RICTOR, CDC42, RAC1

Caption: Schematic of Signaling Pathways Regulated by PI3K/Akt/mTOR that Promote Neuritogenesis: A variety of ligands lead to neurite initiation and elongation through PI3K/Akt/mTOR signaling. Signaling through both TrkA/TrkB receptors leads to activation of PI3K and subsequent phosphorylation and activation of Akt. Akt then activates Cdc42 and Rac1 which modify the cytoskeleton and lead to neurite initiation. Signaling through RTKs and GPCRs as well as inhibition of ROCK1 activates PI3K. Subsequent phosphorylation and activation of Akt leads phosphorylation and inhibition of GSK3β, which decreases the phosphorylation of MAP2 increasing microtubule polymerization. Inhibition of GSK3β also leads to activation of APC which leads to microtubule assembly. Together, these downstream targets of GSK3β lead to neurite elongation. Akt also activates Tau which increases microtubule stability and results in neurite elongation. Akt also phosphorylates mTOR which promotes neurite elongation and forms a complex with Sin1 and Rictor which together feedback onto Akt allowing it to phosphorylate its targets with maximum efficiency. RTK= receptor tyrosine kinase, GPCR= G-protein coupled receptor, ATF3= activating transcription factor 3, Atorvastatin= inducer of neurite formation, WISP2/CCN5= WNT1-inducible-signlaing pathway protein 2
Paper: Protein Kinases: Master Regulators of Neuritogenesis and Therapeutic Targets for Axon Regeneration. Sarah A. Bennison, et al. Cell Mol Life Sci. ;77(8):1511-1530. PMC7166181, Fig 3
Pathway figure: Signaling Pathways Regulated by PI3K/Akt/mTOR that Promote Neuritogenesis: A variety of ligands lead to neurite initiation and elongation through PI3K/Akt/mTOR signaling
